L-methionine biosynthesis via salvage pathway in Histophilus somni (strain 129Pt) (Haemophilus somnus)

Class: Amino-acid biosynthesis

Sub-pathway: S-methyl-5-thio-alpha-D-ribose 1-phosphate from S-methyl-5'-thioadenosine (hydrolase route)
Step 1 of 2: 5'-methylthioadenosine/S-adenosylhomocysteine nucleosidase, gene mtnN (HS_1473), UniProt Q0I5K4, EC 3.2.2.9
  S-adenosyl-L-homocysteine + H2O = S-(5-deoxy-D-ribos-5-yl)-L-homocysteine + adenine [RHEA:17805]
  S-methyl-5'-thioadenosine + H2O = 5-(methylsulfanyl)-D-ribose + adenine [RHEA:13617]
  5'-deoxyadenosine + H2O => 5-deoxy-D-ribose + adenine [RHEA:29859]
  Function: Catalyzes the irreversible cleavage of the glycosidic bond in both 5'-methylthioadenosine (MTA) and S-adenosylhomocysteine (SAH/AdoHcy) to adenine and the corresponding thioribose, 5'-methylthioribose and S-ribosylhomocysteine, respectively. Also cleaves 5'-deoxyadenosine, a toxic by-product of radical S-adenosylmethionine (SAM) enzymes, into 5-deoxyribose and adenine.
  Evidence for the pathway: by sequence model
